Tricarboxylic acid cycle in Rickettsia typhi (strain ATCC VR-144 / Wilmington)

Class: Carbohydrate metabolism

Member: Succinate dehydrogenase cytochrome b556 subunit, gene sdhC (RT0115), UniProt Q68XP1
  Cofactors: heme
  Location: Cell inner membrane; Multi-pass membrane protein
  Function: Membrane-anchoring subunit of succinate dehydrogenase (SDH).
Member: Succinate dehydrogenase hydrophobic membrane anchor subunit, gene sdhD (RT0116), UniProt Q68XP0
  Cofactors: heme
  Location: Cell inner membrane; Multi-pass membrane protein
  Function: Membrane-anchoring subunit of succinate dehydrogenase (SDH).

Sub-pathway: isocitrate from oxaloacetate
Step 1 of 2: Citrate synthase, gene gltA (RT0832), UniProt P51043, EC 2.3.3.16
  oxaloacetate + acetyl-CoA + H2O = citrate + CoA + H(+) [RHEA:16845]
Step 2 of 2: Aconitate hydratase A, gene acnA (RT0786), UniProt Q68VV0, EC 4.2.1.3, 4.2.1.99
  citrate = D-threo-isocitrate [RHEA:10336]
  (2S,3R)-3-hydroxybutane-1,2,3-tricarboxylate = 2-methyl-cis-aconitate + H2O [RHEA:17941]
  Cofactors: [4Fe-4S] cluster
  Function: Involved in the catabolism of short chain fatty acids (SCFA) via the tricarboxylic acid (TCA)(acetyl degradation route) and probably the 2-methylcitrate cycle I (propionate degradation route). Catalyzes the reversible isomerization of citrate to isocitrate via cis-aconitate. Could catalyze the hydration of 2-methyl-cis-aconitate to yield (2R,3S)-2-methylisocitrate. The apo form of AcnA functions as a RNA-binding regulatory protein.
  Evidence for the pathway: by similarity

Sub-pathway: succinate from succinyl-CoA (ligase route)
Step 1 of 1: Succinate--CoA ligase [ADP-forming] subunit beta, gene sucC (RT0420), UniProt Q68WU5, EC 6.2.1.5
  succinyl-CoA + ADP + phosphate => succinate + ATP + CoA [RHEA:17661]
  succinyl-CoA + GDP + phosphate => GTP + succinate + CoA [RHEA:22120]
  Cofactors: Mg(2+)
  Function: Succinyl-CoA synthetase functions in the citric acid cycle (TCA), coupling the hydrolysis of succinyl-CoA to the synthesis of either ATP or GTP and thus represents the only step of substrate-level phosphorylation in the TCA. The beta subunit provides nucleotide specificity of the enzyme and binds the substrate succinate, while the binding sites for coenzyme A and phosphate are found in the alpha subunit.
  Evidence for the pathway: by sequence model
Step 1 of 1: Succinate--CoA ligase [ADP-forming] subunit alpha, gene sucD (RT0419), UniProt Q9AKE1, EC 6.2.1.5
  succinyl-CoA + ADP + phosphate => succinate + ATP + CoA [RHEA:17661]
  succinyl-CoA + GDP + phosphate => GTP + succinate + CoA [RHEA:22120]
  Evidence for the pathway: by sequence model

Sub-pathway: fumarate from succinate (bacterial route)
Step 1 of 1: Succinate dehydrogenase flavoprotein subunit, gene sdhA (RT0117), UniProt Q68XN9, EC 1.3.5.1
  a quinone + succinate = fumarate + a quinol [RHEA:40523]
  Cofactors: FAD
  Location: Cell inner membrane; Peripheral membrane protein; Cytoplasmic side
  Evidence for the pathway: by similarity
Step 1 of 1: Succinate dehydrogenase iron-sulfur subunit, gene sdhB (RT0086), UniProt Q68XS0, EC 1.3.5.1
  a quinone + succinate = fumarate + a quinol [RHEA:40523]
  Cofactors: [2Fe-2S] cluster, [3Fe-4S] cluster, [4Fe-4S] cluster

Sub-pathway: (S)-malate from fumarate
Step 1 of 1: Fumarate hydratase class II, gene fumC (RT0657), UniProt Q68W74, EC 4.2.1.2
  (S)-malate = fumarate + H2O [RHEA:12460]
  Location: Cytoplasm
  Evidence for the pathway: by sequence model
